Caption: Summary model of chromatin-level regulation and transcriptional reprogramming to facilitate VOC emission during petunia corolla development. This schematic summarizes regulation of phenylalanine and phenylpropanoid synthesis branches observed at the chromatin level through increased histone acetylation (H3K9ac) at day 2 post-anthesis compared with day 0 bud tissue in the petunia corolla, and corresponding transcriptional changes in order to direct metabolic flow through the phenylpropanoid pathway to generate floral VOCs.
Paper: Dynamic histone acetylation in floral volatile synthesis and emission in petunia flowers. Ryan M Patrick, et al. J Exp Bot. 2021 May 4;72(10):3704-3722. PMC8096599, F7
Pathway figure: Dynamic histone acetylation in floral volatile synthesis and emission in petunia flowers
